Signaling by EGFRvIII in Cancer (SBML model, repository LucaSforza/apricopt-sbml2sim) (part 2 of 2)

Organism: Homo sapiens
Publication: PMID 11087732
Annotated as: Reactome R-HSA-5637812

EGFRvIII (EGFR V30_R297delinsG) is the most prevalent EGFR variant in glioblastoma, but it is also found in other cancer types. In-frame deletion of the ligand binding domain in EGFRvIII is frequently accompanied with genomic amplification, resulting in over-expression of EGFRvIII. EGFRvIII dimerizes and autophosphorylates spontaneously and is therefore constitutively active (Fernandes et al. 2001)

6. Trans-autophosphorylation of EGFRvIII mutant dimers: 10 ATP [cytosol] + EGFRvIII mutant dimer [plasma membrane] => p-5Y-EGFRvIII mutant dimer [plasma membrane] + 10 ADP [cytosol]
   catalyst: EGFRvIII mutant dimer [plasma membrane]
   rate = species_1248010^10 / (k_activator_modifierspeciesreference_1248655_catalyst_1248010^10 + species_1248010^10) * k_forcat_reaction_1248655 * species_113592^10 * species_1248010
   Reactome R-HSA-1248655, GO:0004713, EC 2.7.10.2, DOID:162, PMID 16969069, PMID 17646646
   Upon dimerization, EGFRvIII mutants trans-autophosphorylate on tyrosine residues Y1016 i.e. Y992 in the mature protein, Y1092 i.e. Y1068 in the mature protein, Y1110 i.e. Y0186 in the mature protein, Y1172 i.e. Y1148 in the mature protein and Y1197 i.e. Y1173 in the mature protein, while the tyrosine residue Y1069 i.e. Y1045 in the mature protein, a docking site for CBL, remains either unphosphorylated or hypophosphorylated, allowing EGFRvIII to activate downstream signaling cascades while escaping downregulation.
7. Binding of PI3K to complex of GRB2:GAB1 and p-EGFRvIII: PIK3CA:PIK3R1 [cytosol] + p-5Y-EGFRvIII:GRB2:GAB1 [plasma membrane] => p-5Y-EGFRvIII:GRB2:GAB1:PI3K [plasma membrane]
   rate = k_forcat_reaction_5637765 * species_1806218 * species_5637694
   Reactome R-HSA-5637765, DOID:162, PMID 10648629
   EGFRvIII cancer mutant is assumed to recruit the PI3K complex PIK3CA:PIK3R1 in a manner similar to wild-type EGFR (Rodrigues et al. 2000).
8. Dissociation of phosphorylated PLC-gamma 1 from p-EGFRvIII mutant: p-5Y-EGFRvIII:p-Y771,Y783,Y1254-PLCG1 [plasma membrane] => p-4Y-PLCG1 [plasma membrane] + p-5Y-EGFRvIII mutant dimer [plasma membrane]
   rate = k_forcat_reaction_5637800 * species_5637706
   Reactome R-HSA-5637800, DOID:162, PMID 17372273, PMID 10579907
   Once phosphorylated, PLC-gamma 1 is expected to dissociate from phosphorylated EGFRvIII cancer mutant and induce downstream signaling in the same way it does when activated by the wild-type EGFR. However, except for the phosphorylation of PLCG1 binding site in EGFRvIII (Grandal et al. 2007), other events involved in activation of PLCG1 signaling have not been studied in cells expressing EGFRvIII.
9. Conversion of PIP2 to PIP3 by PI3K bound to phosphorylated EGFRvIII: ATP [cytosol] + PI(4,5)P2 [plasma membrane] => PI(3,4,5)P3 [plasma membrane] + ADP [cytosol]
   catalyst: p-5Y-EGFRvIII:GRB2:GAB1:PI3K [plasma membrane]
   rate = species_5637693^10 / (k_activator_modifierspeciesreference_5637801_catalyst_5637693^10 + species_5637693^10) * k_forcat_reaction_5637801 * species_113592 * species_179856
   Reactome R-HSA-5637801, GO:0046934, EC 2.7.1.153, DOID:162, PMID 12944901, PMID 15077177
   The kinase activity of PI3K mediates the phosphorylation of PIP2 to form PIP3. It is assumed that EGFRvIII cancer mutant induces PI3K/AKT signaling in a manner similar to wild-type EGFR. Accordingly, activation of PI3K/AKT signaling cascade has been demonstrated in cells expressing EGFRvIII (Lammering et al. 2003, Li et al. 2004)
10. Phosphorylation of PLC-gamma 1 by p-EGFRvIII mutant: 4 ATP [cytosol] + p-5Y-EGFRvIII:PLCG1 [plasma membrane] => p-5Y-EGFRvIII:p-Y771,Y783,Y1254-PLCG1 [plasma membrane] + 4 ADP [cytosol]
   catalyst: p-5Y-EGFRvIII:PLCG1 [plasma membrane]
   rate = species_5637698^10 / (k_activator_modifierspeciesreference_5637795_catalyst_5637698^10 + species_5637698^10) * k_forcat_reaction_5637795 * species_113592^4 * species_5637698
   Reactome R-HSA-5637795, GO:0004713, EC 2.7.10.2, DOID:162, PMID 2472219, PMID 1689311
   Once recruited, PLC-gamma 1 is assumed to be phosphorylated by EGFRvIII cancer mutant in the same way it is phosphorylated by the wild-type EGFR (Meisenhelder et al. 1989, Wahl et al. 1990).
11. Phosphorylation of SHC1 by p-5Y-EGFRvIII: p-5Y-EGFRvIII:SHC1 [plasma membrane] + 2 ATP [cytosol] => p-5Y-EGFRvIII:p-Y349,Y350-SHC1 [plasma membrane] + 2 ADP [cytosol]
   catalyst: p-5Y-EGFRvIII:SHC1 [plasma membrane]
   rate = species_5637701^10 / (k_activator_modifierspeciesreference_5637796_catalyst_5637701^10 + species_5637701^10) * k_forcat_reaction_5637796 * species_5637701 * species_113592^2
   Reactome R-HSA-5637796, GO:0004713, EC 2.7.10.2, DOID:162, PMID 8036006, PMID 7535773
   EGFRvIII cancer mutant was not directly tested for its ability to phosphorylate SHC1, but is assumed to interact with SHC1 in the same way as the wild-type EGFR protein (Soler et al. 1994, VanderKuur et al. 1995).
12. Phosphorylated SHC1 in complex with p-5Y-EGFRvIII recruits GRB2:SOS1 complex: GRB2-1:SOS1 [cytosol] + p-5Y-EGFRvIII:p-Y349,Y350-SHC1 [plasma membrane] => p-5Y-EGFRvIII:p-Y349,Y350-SHC1:GRB2:SOS1 [plasma membrane]
   rate = k_forcat_reaction_5637798 * species_109797 * species_5637703
   Reactome R-HSA-5637798, DOID:162, PMID 8493579
   Recruitment of GRB2:SOS1 complex by SHC1 bound to phosphorylated dimers of EGFRvIII cancer mutant has not been directly tested, but is assumed to happen in the same way it happens with the SHC1 bound to the phosphorylated homodimer of wild-type EGFR (Chardin et al. 1993).
13. SOS-mediated nucleotide exchange of RAS (mediated by GRB2:SOS1 in complex with phosphorylated SHC1 and p-EGFRvIII): p21 RAS:GDP [plasma membrane] + GTP [cytosol] => p21 RAS:GTP [plasma membrane] + GDP [cytosol]
   catalyst: p-5Y-EGFRvIII:p-Y349,Y350-SHC1:GRB2:SOS1 [plasma membrane]
   rate = species_5637704^10 / (k_activator_modifierspeciesreference_5637808_catalyst_5637704^10 + species_5637704^10) * k_forcat_reaction_5637808 * species_109796 * species_29438
   Reactome R-HSA-5637808, GO:0005085, DOID:162, PMID 8530489
   SOS1 is the guanine nucleotide exchange factor (GEF) for RAS. SOS1, recruited by GRB2 bound to p-SHC1:p-EGFRvIII mutant, is assumed to activate RAS nucleotide exchange from the inactive form (bound to GDP) to an active form (bound to GTP). Although this reaction has not been shown to occur directly for EGFRvIII cancer mutant, activation of RAF/MAP kinase cascade has been demonstrated in cells expressing EGFRvIII (Montgomery et al. 1995).
14. EGFRvIII mutant binds chaperone proteins HSP90 and CDC37: CDC37 [cytosol] + HSP90 [cytosol] + EGFRvIII [plasma membrane] => EGFRvIII mutant:HSP90:CDC37 [plasma membrane]
   rate = k_forcat_reaction_1247999 * species_1225828 * species_1221657 * species_1214162
   Reactome R-HSA-1247999, DOID:162, PMID 12471035
   Association of EGFRvIII mutant with HSP90 chaperone protein and its co-chaperone CDC37 is necessary for the proper functioning of mutant EGFR.
15. Binding of GRB2:GAB1 complex to p-EGFRvIII mutant: p-5Y-EGFRvIII mutant dimer [plasma membrane] + GRB2:GAB1 [cytosol] => p-5Y-EGFRvIII:GRB2:GAB1 [plasma membrane]
   rate = k_forcat_reaction_5637764 * species_1248654 * species_179849
   Reactome R-HSA-5637764, DOID:162, PMID 17646646
   Direct binding of the GRB2:GAB1 complex to phosphorylated homodimers of EGFRvIII cancer mutant has not been tested. This complex is recruted to EGFR via GRB2 binding to phosphorylated tyrosine residues Y1068 and Y1086 (corresponding to Y1092 and Y1110, respectively, when counting from the first amino acid of the EGFR precursor, prior to cleavage of the 24-amino acid signal peptide at the N-terminus). Phosphorylation of Y1068 (i.e. Y1092) has been directly demonstrated in EGFRvIII mutant (Huang et al. 2007).
16. EGFRvIII cancer variant does not bind EGF ligand: EGF [extracellular region] + EGFRvIII mutant:HSP90:CDC37 [plasma membrane] => (nothing)
   rate = k_forcat_reaction_5638137 * species_179863 * species_1248004
   Reactome R-HSA-5638137, DOID:162, PMID 11087732
   EGFRvIII mutant lacks the ligand binding domain and is therefore unable to bind EGFR ligands (Fernandes et al. 2001).
17. Binding of SHC1 to p-5Y-EGFRvIII: p-5Y-EGFRvIII mutant dimer [plasma membrane] + SHC1 [cytosol] => p-5Y-EGFRvIII:SHC1 [plasma membrane]
   rate = k_forcat_reaction_5637766 * species_1248654 * species_74680
   Reactome R-HSA-5637766, DOID:162, PMID 17372273, PMID 16969069, PMID 17646646
   SHC1 (Src homology 2 domain-containing transforming protein) is known to bind two phosphorylated tyrosine docking sites of EGFR: Y1148 and Y1173 (corresponding to Y1172 and Y1197 when counting from the first amino acid of EGFR precursor, before the cleavage of the 24-amino acid signal peptide at the N-terminus takes place). Phosphorylation of Y1173 tyrosine residue was directly demonstrated in EGFRvIII mutant (Han et al. 2006, Grandal et al. 2007) as well as the phosphorylation of Y1148 (Huang et al. 2007). Binding of SHC1 to EGFRvIII cancer mutant has not been tested but SHC1 is assumed to bind EGFRvIII in the same way it binds wild-type EGFR.
18. Degredate the output species of the pathway: species_5637704: p-5Y-EGFRvIII:p-Y349,Y350-SHC1:GRB2:SOS1 [plasma membrane] => (nothing)
   rate = scale_parameter * k_output_species_5637704 * species_5637704
19. Degredate the output species of the pathway: species_5637693: p-5Y-EGFRvIII:GRB2:GAB1:PI3K [plasma membrane] => (nothing)
   rate = scale_parameter * k_output_species_5637693 * species_5637693
20. Degredate the output species of the pathway: species_29420: GDP [cytosol] => (nothing)
   rate = scale_parameter * k_output_species_29420 * species_29420
21. Degredate the output species of the pathway: species_109783: p21 RAS:GTP [plasma membrane] => (nothing)
   rate = scale_parameter * k_output_species_109783 * species_109783
22. Degredate the output species of the pathway: species_29370: ADP [cytosol] => (nothing)
   rate = scale_parameter * k_output_species_29370 * species_29370
23. Degredate the output species of the pathway: species_5637697: p-5Y-EGFRvIII:GRB2:SOS1 [plasma membrane] => (nothing)
   rate = scale_parameter * k_output_species_5637697 * species_5637697
24. Degredate the output species of the pathway: species_179838: PI(3,4,5)P3 [plasma membrane] => (nothing)
   rate = scale_parameter * k_output_species_179838 * species_179838
25. Degredate the output species of the pathway: species_167679: p-4Y-PLCG1 [plasma membrane] => (nothing)
   rate = scale_parameter * k_output_species_167679 * species_167679
26. Create input species of the pathway: species_112199: (nothing) => CBL [cytosol]
   rate = scale_parameter * k_input_species_112199
27. Create input species of the pathway: species_1225828: (nothing) => CDC37 [cytosol]
   rate = scale_parameter * k_input_species_1225828
28. Create input species of the pathway: species_179849: (nothing) => GRB2:GAB1 [cytosol]
   rate = scale_parameter * k_input_species_179849
29. Create input species of the pathway: species_109796: (nothing) => p21 RAS:GDP [plasma membrane]
   rate = scale_parameter * k_input_species_109796
30. Create input species of the pathway: species_179856: (nothing) => PI(4,5)P2 [plasma membrane]
   rate = scale_parameter * k_input_species_179856
31. Create input species of the pathway: species_1214162: (nothing) => EGFRvIII [plasma membrane]
   rate = scale_parameter * k_input_species_1214162
32. Create input species of the pathway: species_29438: (nothing) => GTP [cytosol]
   rate = scale_parameter * k_input_species_29438
33. Create input species of the pathway: species_1221657: (nothing) => HSP90 [cytosol]
   rate = scale_parameter * k_input_species_1221657
34. Create input species of the pathway: species_1806218: (nothing) => PIK3CA:PIK3R1 [cytosol]
   rate = scale_parameter * k_input_species_1806218
35. Create input species of the pathway: species_179863: (nothing) => EGF [extracellular region]
   rate = scale_parameter * k_input_species_179863
36. Create input species of the pathway: species_113592: (nothing) => ATP [cytosol]
   rate = scale_parameter * k_input_species_113592
37. Create input species of the pathway: species_109797: (nothing) => GRB2-1:SOS1 [cytosol]
   rate = scale_parameter * k_input_species_109797
38. Create input species of the pathway: species_74680: (nothing) => SHC1 [cytosol]
   rate = scale_parameter * k_input_species_74680
39. Create input species of the pathway: species_167682: (nothing) => PLCG1 [plasma membrane]
   rate = scale_parameter * k_input_species_167682

Rules and equations
- d(get_time)/dt = 1
- d(avg_species_1248004)/dt = (species_1248004 - avg_species_1248004) / (get_time + 1e-06)
- d(avg_species_1225828)/dt = (species_1225828 - avg_species_1225828) / (get_time + 1e-06)
- d(avg_species_1221657)/dt = (species_1221657 - avg_species_1221657) / (get_time + 1e-06)
- d(avg_species_109796)/dt = (species_109796 - avg_species_109796) / (get_time + 1e-06)
- d(avg_species_179856)/dt = (species_179856 - avg_species_179856) / (get_time + 1e-06)
- d(avg_species_29438)/dt = (species_29438 - avg_species_29438) / (get_time + 1e-06)
- d(avg_species_5637698)/dt = (species_5637698 - avg_species_5637698) / (get_time + 1e-06)
- d(avg_species_1248010)/dt = (species_1248010 - avg_species_1248010) / (get_time + 1e-06)
- d(avg_species_179849)/dt = (species_179849 - avg_species_179849) / (get_time + 1e-06)
- d(avg_species_1806218)/dt = (species_1806218 - avg_species_1806218) / (get_time + 1e-06)
- d(avg_species_179863)/dt = (species_179863 - avg_species_179863) / (get_time + 1e-06)
- d(avg_species_5637706)/dt = (species_5637706 - avg_species_5637706) / (get_time + 1e-06)
- d(avg_species_1214162)/dt = (species_1214162 - avg_species_1214162) / (get_time + 1e-06)
- d(avg_species_109797)/dt = (species_109797 - avg_species_109797) / (get_time + 1e-06)
- d(avg_species_5637701)/dt = (species_5637701 - avg_species_5637701) / (get_time + 1e-06)
- d(avg_species_74680)/dt = (species_74680 - avg_species_74680) / (get_time + 1e-06)
- d(avg_species_167682)/dt = (species_167682 - avg_species_167682) / (get_time + 1e-06)
- d(avg_species_5637703)/dt = (species_5637703 - avg_species_5637703) / (get_time + 1e-06)
- d(avg_species_1248654)/dt = (species_1248654 - avg_species_1248654) / (get_time + 1e-06)
- d(avg_species_113592)/dt = (species_113592 - avg_species_113592) / (get_time + 1e-06)
- d(avg_species_5637694)/dt = (species_5637694 - avg_species_5637694) / (get_time + 1e-06)
- d(avg_species_112199)/dt = (species_112199 - avg_species_112199) / (get_time + 1e-06)
- d(avg_species_5637704)/dt = (species_5637704 - avg_species_5637704) / (get_time + 1e-06)
- d(avg_species_5637693)/dt = (species_5637693 - avg_species_5637693) / (get_time + 1e-06)
- d(avg_species_29420)/dt = (species_29420 - avg_species_29420) / (get_time + 1e-06)
- d(avg_species_109783)/dt = (species_109783 - avg_species_109783) / (get_time + 1e-06)
- d(avg_species_29370)/dt = (species_29370 - avg_species_29370) / (get_time + 1e-06)
- d(avg_species_5637697)/dt = (species_5637697 - avg_species_5637697) / (get_time + 1e-06)
- d(avg_species_179838)/dt = (species_179838 - avg_species_179838) / (get_time + 1e-06)
- d(avg_species_167679)/dt = (species_167679 - avg_species_167679) / (get_time + 1e-06)

Parameters
scale_parameter = 1; k_output_species_5637704 = 1; k_output_species_5637693 = 1; k_output_species_29420 = 1; k_output_species_109783 = 1; k_output_species_29370 = 1; k_output_species_5637697 = 1; k_output_species_179838 = 1; k_output_species_167679 = 1; k_input_species_112199 = 1e-07; k_input_species_1225828 = 1e-07; k_input_species_179849 = 1e-07
k_input_species_109796 = 1e-07; k_input_species_179856 = 1e-07; k_input_species_1214162 = 1e-07; k_input_species_29438 = 1e-07; k_input_species_1221657 = 1e-07; k_input_species_1806218 = 1e-07; k_input_species_179863 = 1e-07; k_input_species_113592 = 1e-07; k_input_species_109797 = 1e-07; k_input_species_74680 = 1e-07; k_input_species_167682 = 1e-07; k_forcat_reaction_5637770 = 1
k_forcat_reaction_5637792 = 1; k_forcat_reaction_5637794 = 1; k_forcat_reaction_1248002 = 1; k_forcat_reaction_5637806 = 1; k_activator_modifierspeciesreference_5637806_catalyst_5637697 = 1; k_forcat_reaction_1248655 = 1; k_activator_modifierspeciesreference_1248655_catalyst_1248010 = 1; k_forcat_reaction_5637765 = 1; k_forcat_reaction_5637800 = 1; k_forcat_reaction_5637801 = 1; k_activator_modifierspeciesreference_5637801_catalyst_5637693 = 1; k_forcat_reaction_5637795 = 1
k_activator_modifierspeciesreference_5637795_catalyst_5637698 = 1; k_forcat_reaction_5637796 = 1; k_activator_modifierspeciesreference_5637796_catalyst_5637701 = 1; k_forcat_reaction_5637798 = 1; k_forcat_reaction_5637808 = 1; k_activator_modifierspeciesreference_5637808_catalyst_5637704 = 1; k_forcat_reaction_1247999 = 1; k_forcat_reaction_5637764 = 1; k_forcat_reaction_5638137 = 1; k_forcat_reaction_5637766 = 1; get_time (Auxiliary variable used in place of time due to naming restrictions) = 0